Ozone
Macaca nemestrina, Comparative Toxicogenomics Database, MeSH D010126

Ozone affects the localization of protein:
- ITGB1 (PMID 9730863)

Ozone results in increased expression of mRNA:
- TNC (PMID 9533934)

Ozone results in increased expression of protein:
- TNC (PMID 9533934)
